Neutral amino acid transporter A (gene SLC1A4, UniProt P43007, HMDBP03110, locus 2p15-p13); also called ASCT-1, Alanine/serine/cysteine/threonine transporter 1, SATT, Solute carrier family 1 member 4

Organism: Homo sapiens
Location: Melanosome; Membrane; Multi-pass membrane protein
General function: Involved in sodium:dicarboxylate symporter activity
Specific function: Transporter for alanine, serine, cysteine, and threonine. Exhibits sodium dependence
Domains: SDF (PF00375)

Pathways
Argininemia (SMP00357); Argininosuccinic Aciduria (SMP00003); Carbamoyl Phosphate Synthetase Deficiency (SMP00002); Citrullinemia Type I (SMP00001); Glucose-Alanine Cycle (SMP00127); Glutaminolysis and Cancer (SMP02298); Ornithine Transcarbamylase Deficiency (OTC Deficiency) (SMP00205); Urea Cycle (SMP00059)

Associated metabolites
Sodium; L-Threonine; L-Serine; 4-Hydroxyproline; L-Cystine; L-Alanine (PMID 17311416, 17510490, 17237199, 17475673, 17195090)

Gene Ontology
Component: membrane; cell part
Function: sodium:dicarboxylate symporter activity; dicarboxylic acid transmembrane transporter activity; carboxylic acid transmembrane transporter activity; organic acid transmembrane transporter activity; substrate-specific transmembrane transporter activity; transmembrane transporter activity; transporter activity
Process: transport; establishment of localization; dicarboxylic acid transport; carboxylic acid transport; organic acid transport

References
PMID 19349973, PMID 15815621, PMID 15489334, PMID 18669648, PMID 17081065, PMID 8101838, PMID 8340364, PMID 7896285